HMX2 (Homo sapiens): relations recorded in Comparative Toxicogenomics Database
This database curates links between chemicals and genes. Its gene-to-gene pairs are inferred by rule, often only because both genes are linked to the same chemical, so the cited papers may not show a direct effect.

HMX2 has its expression controlled by NOG [PMID 27188386].
HMX2 is affected by 17beta-estradiol [PMID 22574217]; 3,3',5,5'-tetrabromobisphenol A [PMID 33476716]; 4,4'-sulfonyldiphenol [PMID 31601247]; arsenite(3-) [PMID 23974009]; belinostat [PMID 26272509, 27188386]; benzo[a]pyrene [PMID 27901495]; bisphenol A [PMID 33476716]; bisphenol F [PMID 33476716]; carbamazepine [PMID 25979313]; dorsomorphin [PMID 27188386]; entinostat [PMID 26272509, 27188386]; fulvestrant [PMID 31601247]; methotrexate [PMID 24449571]; niclosamide [PMID 36318118]; panobinostat [PMID 27188386]; sodium arsenite [PMID 24516582]; trichostatin A [PMID 24935251]; valproic acid [PMID 24383497, 29154799]; vorinostat [PMID 27188386].